MNXR153515: reaction in the MetaNetX namespace

Reaction: 8 CO2 + Phenol palmitic acid ACP + 16 NADP(+) + 8 acyl carrier protein + 8 H2O = 4-hydroxybenzoyl ACP + 8 carboxyacetyl-[acyl-carrier protein] + 16 NADPH
Not balanced or not checked.
Compounds:
- CO2 (MNXM13; chebi:16526), CO2, charge 0, SMILES O=C=O
- Phenol palmitic acid ACP (MNXM5890; biggM:phdcaACP)
- NADP(+) (MNXM5; chebi:58349), C21H25N7O17P3, charge -3, SMILES NC(=O)C1=CC=C[N+]([C@@H]2O[C@H](COP(=O)([O-])OP(=O)([O-])OC[C@H]3O[C@@H](N4C=NC5=C4N=CN=C5N)[C@H](OP(=O)([O-])[O-])[C@@H]3O)[C@@H](O)[C@H]2O)=C1
- acyl carrier protein (named as in the source reaction)
- H2O (WATER; mnx:WATER), H2O, charge 0, SMILES [H]O[H]
- 4-hydroxybenzoyl ACP (MNXM6883; biggM:4hbzACP)
- carboxyacetyl-[acyl-carrier protein] (MNXM731937; chebi:17330), C3H3O3S*, charge 0, SMILES [*]SC(=O)CC(=O)O
- NADPH (MNXM738702; chebi:57783), C21H26N7O17P3, charge -4, SMILES NC(=O)C1=CN([C@@H]2O[C@H](COP(=O)([O-])OP(=O)([O-])OC[C@H]3O[C@@H](N4C=NC5=C4N=CN=C5N)[C@H](OP(=O)([O-])[O-])[C@@H]3O)[C@@H](O)[C@H]2O)C=CC1

The same reaction in each source database:
- BiGG FASPHDCA: 8 Acyl carrier protein + 8 CO2 CO2 + 8 H2O H2O + 16 Nicotinamide adenine dinucleotide phosphate + Phenol palmitic acid ACP = 24 H+ + 8 Malonyl-[acyl-carrier protein] + 16 Nicotinamide adenine dinucleotide phosphate - reduced + 4-hydroxybenzoyl ACP
